External ophthalmoplegia with rib and vertebral anomalies
KEGG disease H02678
Category: Musculoskeletal disease

External ophthalmoplegia with rib and vertebral anomalies (EORVA) is characterized by congenital ophthalmoplegia with scoliosis and vertebral and rib anomalies. It has been reported that loss-of-function mutations in MYF5 cause this disease. MYF5 is member of the Myc-like basic helix-loop-helix transcription factor family and is a key regulator of early stages of myogenesis.

[Genes]
  MYF5 (myogenic factor 5)

[Classification]
  Human diseases in ICD-11 classification > 08 Diseases of the nervous system > Diseases of neuromuscular junction or muscle > Primary disorders of muscles > 8C72  Congenital myopathies

[Cross-references]
  ICD-11: 8C72.0Y
  OMIM: 618155

[References]
  Di Gioia SA et al. Recessive MYF5 Mutations Cause External Ophthalmoplegia, Rib, and Vertebral Anomalies. Am J Hum Genet 103:115-124 (2018) doi:10.1016/j.ajhg.2018.05.003
